4,4'-Methylene bis(2-methylaniline)
KEGG compound C19260

## Properties
* Formula: C15H18N2
* Exact mass: 226.1470
* Mol weight: 226.32

## Cross-references
* CAS: 838-88-0
* PubChem: 124489932
* ChEBI: 82343
